CRZ1 (SGD:S000004972)
GO-CAM causal activity model. Organism: Saccharomyces cerevisiae S288C.

Annotated activities:
- CRZ1 has DNA-binding transcription activator activity, RNA polymerase II-specific [direct assay: PMID 20412803]
- CRZ1 has cis-regulatory region sequence-specific DNA binding [direct assay: PMID 11523797]
- CRZ1 acts in positive regulation of transcription by RNA polymerase II (part of intracellular potassium ion homeostasis) [direct assay: PMID 20412803]
- CRZ1 acts in positive regulation of transcription by RNA polymerase II (part of cellular response to calcium ion) [mutant phenotype: PMID 11523797]
- CRZ1 acts in positive regulation of transcription by RNA polymerase II (part of positive regulation of sodium ion transport) [direct assay: PMID 11523797]
- CRZ1 acts in positive regulation of cellular response to drug [mutant phenotype: PMID 17056742]
- CRZ1 acts in positive regulation of transcription by RNA polymerase II [genetic interaction: PMID 20412803]
- CRZ1 acts in positive regulation of transcription by RNA polymerase II (part of cellular hyperosmotic salinity response) [mutant phenotype: PMID 9559673]
- CRZ1 acts in cellular response to blue light [direct assay: PMID 23335962]
- CRZ1 acts in positive regulation of transcription by RNA polymerase II (part of cellular response to alkaline pH) [mutant phenotype: PMID 11523797]
- CRZ1 acts in positive regulation of transcription by RNA polymerase II (part of cellular response to pheromone) [mutant phenotype: PMID 9407035]
- CRZ1 acts in chitin biosynthetic process [genetic interaction: PMID 21343301]
- CRZ1 acts in positive regulation of transcription by RNA polymerase II (input PLB1) [genetic interaction: PMID 25258318]
- CRZ1 acts in monoatomic ion homeostasis [mutant phenotype: PMID 9407035]
- CRZ1 has sequence-specific DNA binding [high throughput direct assay: PMID 19111667]
- CRZ1 has zinc ion binding [automatically integrated combinatorial: PMID 30358795]
Other statements:
- CRZ1 (located in cytoplasm) [direct assay: PMID 10197980]
- CRZ1 (located in nucleus) [direct assay: PMID 10197980]